8(R)-HPODE (cpd10528) in ModelSEED biochemistry

formula C18H31O4, charge -1, mass 311.0; SMILES CCCCC/C=C\C/C=C\[C@@H](CCCCCCC(=O)[O-])OO; InChIKey RGJSGXNKRWWCOQ-QMEIEYGNSA-M

Synonyms: (8R)-HPODE; (8R,9Z,12Z)-8-Hydroperoxyoctadeca-9,12-dienoate; (8R,9Z,12Z)-8-hydroperoxy-9,12-octadecadienoate; (8R,9Z,12Z)-8-hydroperoxyoctadeca-9,12-dienoate; (9Z,12Z)-(8R)-8-Hydroperoxyoctadeca-9,12-dienoic acid

KEGG C14831; MetaCyc CPD-13762; ChEBI 58659

Formed in:
- O2 + Linoleate => 8(R)-HPODE (rxn04867, EC 1.13.11.44, 1.13.11.60)
Consumed in:
- 8(R)-HPODE => (7S,8S)-DiHODE (rxn04868, EC 1.13.11.44, 5.4.4.6)
- 8(R)-HPODE => 5S,8R-DiHODE (rxn16743, EC 5.4.4.5)
- 8(R)-HPODE => (7S,8S,9Z,12Z)-7,8-dihydroxy-9,12-octadecadienoate (rxn23159, EC 5.4.4.6)